Organism: Phenylobacterium zucineum (strain HLK1)

Sub-pathway: N-formimidoyl-L-glutamate from L-histidine
Step 1 of 3: Histidine ammonia-lyase, gene hutH (PHZ_c0466), UniProt B4RED8, EC 4.3.1.3
  L-histidine = trans-urocanate + NH4(+) [RHEA:21232]
  Location: Cytoplasm
  Evidence for the pathway: by sequence model
Step 2 of 3: Urocanate hydratase, gene hutU (PHZ_c0468), UniProt B4REE0, EC 4.2.1.49
  4-imidazolone-5-propanoate = trans-urocanate + H2O [RHEA:13101]
  Cofactors: NAD(+)
  Location: Cytoplasm
  Function: Catalyzes the conversion of urocanate to 4-imidazolone-5-propionate.
  Evidence for the pathway: by sequence model

Pathway: L-histidine degradation into L-glutamate (amino-acid degradation) in Phenylobacterium zucineum (strain HLK1).
